Organism: Homo sapiens
Source: OmniPath curated transcription factor targets

Targets, with the resources that list them (2):
- CDKN1A (cyclin dependent kinase inhibitor 1A): CollecTRI, DoRothEA, TRRUST; PMID 16172401
- CYP1A1 (cytochrome P450 family 1 subfamily A member 1): CollecTRI, ExTRI, NTNU.Curated, PAZAR, TFactS; PMID 12036432

Transcription factor: KLF16 (KLF transcription factor 16)
